benzoyl-CoA 2,3-epoxidase
Rhea reaction RHEA:48312

Enzyme classification: EC 1.14.13.208, benzoyl-CoA 2,3-epoxidase
Equation: benzoyl-CoA + NADPH + O2 + H(+) = 2,3-epoxy-2,3-dihydrobenzoyl-CoA + NADP(+) + H2O
Left side:
- benzoyl-CoA [benzoyl-CoA(4−)]: CHEBI:57369; formula C28H36N7O17P3S, charge -4; SMILES CC(C)(COP(=O)([O-])OP(=O)([O-])OC[C@H]1O[C@@H](n2cnc3c(N)ncnc32)[C@H](O)[C@@H]1OP(=O)([O-])[O-])[C@@H](O)C(=O)NCCC(=O)NCCSC(=O)c1ccccc1
- NADPH [NADPH(4−)]: CHEBI:57783; formula C21H26N7O17P3, charge -4; SMILES NC(=O)C1=CN([C@@H]2O[C@H](COP(=O)([O-])OP(=O)([O-])OC[C@H]3O[C@@H](n4cnc5c(N)ncnc54)[C@H](OP(=O)([O-])[O-])[C@@H]3O)[C@@H](O)[C@H]2O)C=CC1
- O2 [dioxygen]: CHEBI:15379; formula O2, charge 0; SMILES O=O
- H(+) [hydron]: CHEBI:15378; formula H, charge 1; SMILES [H+]
Right side:
- 2,3-epoxy-2,3-dihydrobenzoyl-CoA [2,3-epoxy-2,3-dihydrobenzoyl-CoA(4−)]: CHEBI:88118; formula C28H36N7O18P3S, charge -4; SMILES CC(C)(COP(=O)([O-])OP(=O)([O-])OC[C@H]1O[C@@H](n2cnc3c(N)ncnc32)[C@H](O)[C@@H]1OP(=O)([O-])[O-])[C@@H](O)C(=O)NCCC(=O)NCCSC(=O)C1=CC=CC2OC12
- NADP(+) [NADP(3−)]: CHEBI:58349; formula C21H25N7O17P3, charge -3; SMILES NC(=O)c1ccc[n+]([C@@H]2O[C@H](COP(=O)([O-])OP(=O)([O-])OC[C@H]3O[C@@H](n4cnc5c(N)ncnc54)[C@H](OP(=O)([O-])[O-])[C@@H]3O)[C@@H](O)[C@H]2O)c1
- H2O [water]: CHEBI:15377; formula H2O, charge 0; SMILES O
Reaction SMILES (left to right): CC(C)(COP(=O)([O-])OP(=O)([O-])OC[C@H]1O[C@@H](N2C=NC3=C2N=CN=C3N)[C@H](O)[C@@H]1OP(=O)([O-])[O-])[C@@H](O)C(=O)NCCC(=O)NCCSC(=O)C1=CC=CC=C1.NC(=O)C1=CN([C@@H]2O[C@H](COP(=O)([O-])OP(=O)([O-])OC[C@H]3O[C@@H](N4C=NC5=C4N=CN=C5N)[C@H](OP(=O)([O-])[O-])[C@@H]3O)[C@@H](O)[C@H]2O)C=CC1.O=O.[H+]>>CC(C)(COP(=O)([O-])OP(=O)([O-])OC[C@H]1O[C@@H](N2C=NC3=C2N=CN=C3N)[C@H](O)[C@@H]1OP(=O)([O-])[O-])[C@@H](O)C(=O)NCCC(=O)NCCSC(=O)C1=CC=CC2OC12.NC(=O)C1=CC=C[N+]([C@@H]2O[C@H](COP(=O)([O-])OP(=O)([O-])OC[C@H]3O[C@@H](N4C=NC5=C4N=CN=C5N)[C@H](OP(=O)([O-])[O-])[C@@H]3O)[C@@H](O)[C@H]2O)=C1.[H]O[H]
Status: approved, chemically balanced.
Cross-references: MetaCyc RXN-2401; KEGG R09555

Enzymes curated in Swiss-Prot (2 proteins, 1 organisms):
- Aromatoleum evansii (Azoarcus evansii): boxA, Benzoyl-CoA oxygenase component A (Q9AIX6; experimental; PMID:15458418); boxB, Benzoyl-CoA oxygenase component B (Q9AIX7; experimental; PMID:15458418)

Literature: PMID:20452977, PMID:12399500, PMID:11222587, PMID:15458418
